# Cyperus rhizome (JP18)
KEGG drug D06719
Also called: Powdered cyperus rhizome (JP18); Xianghu (TN)

## Properties
  Source: Cyperus rotundus
  Component: (alpha-Cyperone | Cyperotundone), Cyperolone, Cyperol, Isocyperol, Sugetriol, Sugeonol, Kobusone, Isokobusone, Patchchoulenyl acetate, Sugeonyl acetate, Oleanolic acid, 3-O-(2-rhamnosylglucosyl)-oleanolic acid, Eucalyptol, Comphene, (+)-Camphor

## Efficacy
  Analgesic, Choleretic

## Classification
  Therapeutic category of drugs in Japan > 5  Crude drugs and Chinese medicine formulations > 51  Crude drugs > 510  Crude drugs > 5100  Crude drugs
  Classification of Japanese OTC drugs > Drugs for women > 49 Drugs for women's health
  Risk category of Japanese OTC drugs > Second-class OTC drugs > Crude drugs > Cyperus rhizome
  Risk category of Japanese OTC drugs > Third-class OTC drugs > Crude drugs > Cyperus rhizome
  Traditional Chinese Medicine in Japan > Crude drugs > Drugs for Qi > Drugs for regulating Qi
  Crude drugs > Monocot plants > Cyperaceae (sedge family)
  Drugs listed in the Japanese Pharmacopoeia > Crude drugs

## Comment
  Cyperaceae (sedge family) Cyperus rhizome
  Major component: Cyperol
  Therapeutic category: 5100
  Product: D06719<JP>

## Cross-references
  PubChem: 47208370
